a (6S)-6-methyloctanoyl-[acp] (cpd48542) in ModelSEED biochemistry

formula C23H42N3O9PR2S, charge 0; SMILES *[NH2+][C@@H](COP(=O)([O-])OCC(C)(C)[C@@H](O)C(=O)NCCC(=O)NCCSC(=O)CCCC[C@@H](C)CC)C(*)=O

MetaCyc 6-Methyloctanoyl-ACPs

Consumed in:
- Malonyl-acyl-carrierprotein- + a (6S)-6-methyloctanoyl-[acp] <=> CO2 + ACP + an (8S)-8-methyl-3-oxodecanoyl-[acp] (rxn57405)
- NADP + a (6S)-6-methyloctanoyl-[acp] <=> NADPH + H+ + a (2E,6S)-6-methyloct-2-enoyl-[acp] (rxn57963)
- NAD + a (6S)-6-methyloctanoyl-[acp] <=> NADH + H+ + a (2E,6S)-6-methyloct-2-enoyl-[acp] (rxn58027)